Reactions of a pathway with the enzymes measured for them
1. NADP+ + D-Glucose 6-phosphate <-> H+ + NADPH + 6-Phospho-D-glucono-1,5-lactone
   glucose-6-phosphate dehydrogenase (EC 1.1.1.49): Aspergillus aculeatus; Burkholderia multivorans; Corynebacterium glutamicum zwf (Q8NQ63); Escherichia coli zwf (P0AC53); Homo sapiens G6PD (P11413); Mus musculus H6pd (Q8CFX1); Oncorhynchus mykiss G6PD (A5JNM0); Rattus norvegicus G6pdx (P05370); Saccharomyces cerevisiae ZWF1 (P11412); Solanum tuberosum G6PDH (P37830); Sus scrofa
   glucose 1-dehydrogenase (EC 1.1.1.47): Bos taurus; Oncorhynchus mykiss; Rattus norvegicus; Sus scrofa
   inhibitors (-): ATP; D-Glucosamine 6-phosphate
2. 2-Amino-2-deoxy-D-gluconate <-> NH3 + 2-Dehydro-3-deoxy-D-gluconate
   glucosaminate ammonia-lyase (EC 4.3.1.9): Escherichia coli trxB (P0A9P4); Pseudomonas fluorescens Q93HX6
   cofactors: Pyridoxal phosphate
3. 2-Amino-2-deoxy-D-gluconate <-> Aminosugars
4. alpha-D-Glucose 6-phosphate <-> beta-D-Fructose 6-phosphate
   glucose-6-phosphate isomerase (EC 5.3.1.9): Rattus norvegicus; Saccharomyces cerevisiae
5. alpha-D-Glucose 6-phosphate <-> beta-D-Glucose 6-phosphate
   glucose-6-phosphate 1-epimerase (EC 5.1.3.15): Saccharomyces cerevisiae PGI1 (P12709)
   enzyme (EC ): Saccharomyces cerevisiae
6. D-Glyceraldehyde 3-phosphate + D-Sedoheptulose 7-phosphate <-> D-Erythrose 4-phosphate + D-Fructose 6-phosphate
7. D-Glyceraldehyde 3-phosphate + D-Sedoheptulose 7-phosphate <-> D-Ribose 5-phosphate + D-Xylulose 5-phosphate
   transketolase (EC 2.2.1.1): Escherichia coli tktA (P27302); Homo sapiens TKT (P29401), TKTL1 (P51854); Mycobacterium tuberculosis tkt (P9WG25); Rattus norvegicus Tkt (P50137)
   inhibitors (-): D-Arabinose 5-phosphate
   cofactors: Mg2+; Thiamine diphosphate
8. D-Sedoheptulose 7-phosphate + Glyceraldehyde 3-phosphate <-> D-Ribose 5-phosphate + D-Xylulose 5-phosphate
   transketolase (EC 2.2.1.1): Escherichia coli tktA (P27302); Spinacia oleracea O20250
9. 2-Deoxy-D-ribose 1-phosphate <-> 2-Deoxy-D-ribose 5-phosphate
   phosphopentomutase (EC 5.4.2.7): Homo sapiens PGM2L1 (Q6PCE3), PGM2 (Q96G03)
   cofactors: Glucose 1,6-bisphosphate
10. D-Ribose 1-phosphate <-> D-Ribose 5-phosphate
   phosphopentomutase (EC 5.4.2.7): Saccharomyces cerevisiae PGM1 (P33401), PGM2 (P37012), PRM15 (Q03262)
   cofactors: Mg2+
11. D-Ribose 1-phosphate <-> D-Ribose 1,5-bisphosphate
12. ATP + D-Ribose <-> ADP + D-Ribose 5-phosphate
   ribokinase (EC 2.7.1.15): Bos taurus; Homo sapiens RBKS (Q9H477)
   cofactors: Mg2+; Phosphate
13. CO2 + Acetyl-CoA + Reduced ferredoxin <-> Pyruvate + Coenzyme A + Oxidized ferredoxin
   pyruvate synthase (EC 1.2.7.1): Acetogenium kivui A0A097APA2
   cofactors: Thiamine diphosphate
14. D-Ribulose 5-phosphate + Formaldehyde <-> D-Arabino-6-hexulose 3-phosphate
   3-hexulose-6-phosphate synthase (EC 4.1.2.43): Methylococcus capsulatus MCA3043;MCA3049 (Q602L4)
   cofactors: Mg2+
15. D-Ribulose 5-phosphate + Formaldehyde <-> 3-Oxohexulose 6-phosphate
16. O2 + D-Glucose <-> 2-Dehydro-D-glucose + H2O2
   pyranose oxidase (EC 1.1.3.10): Phanerochaete chrysosporium p2ox (Q6QWR1); Phlebiopsis gigantea p2ox (Q6UG02); Trametes ochracea p2o (Q7ZA32)
17. D-Glucose + Acceptor <-> D-Glucono-1,5-lactone + Reduced acceptor
18. D-Glucose + Ubiquinone <-> D-Glucono-1,5-lactone + Ubiquinol
19. NADP+ + D-Glucose <-> H+ + NADPH + D-Glucono-1,5-lactone
   glucose 1-dehydrogenase (EC 1.1.1.47): Bacillus megaterium gdhI (P39482), gdhII (P39483), gdhIV (P39485); Bos taurus; Mus musculus H6pd (Q8CFX1); Oncorhynchus mykiss; Rattus norvegicus H6pd (D4A7D7); Salmo salar
   D-xylose 1-dehydrogenase (NADP+) (EC 1.1.1.179): Sus scrofa DHDH (Q9TV69)
   trans-1,2-dihydrobenzene-1,2-diol dehydrogenase (EC 1.3.1.20): Canis familiaris DHDH (Q9TV68); Macaca fuscata DHDH (Q7JK39); Oryctolagus cuniculus DHDH (Q9TV70); Sus scrofa DHDH (Q9TV69)
   glucose 1-dehydrogenase (NADP+) (EC 1.1.1.119): Halobacterium volcanii
20. beta-D-Glucose + Acceptor <-> D-Glucono-1,5-lactone + Reduced acceptor
   glucose oxidase (EC 1.1.3.4): Aspergillus niger gox (P13006)
21. D-Fructose 1,6-bisphosphate <-> D-Glyceraldehyde 3-phosphate + Glycerone phosphate
   fructose-bisphosphate aldolase (EC 4.1.2.13): Anoxybacillus gonensis fba (A1YZ23); Arabidopsis thaliana FBA6 (Q9SJQ9); Bacillus methanolicus fbaP (I3DTM2), fbaC (I3EBM6); Bacillus subtilis fbaA (P13243); Bos taurus; Bubalus bubalis; Ceratitis capitata; Chara foetida; Cyanophora paradoxa; Cyprinus carpio; Drosophila melanogaster; Edwardsiella ictaluri fba (O52402); Entamoeba histolytica EHI_098570 (C4LXD7); Escherichia coli fbaA (P0AB71), kbaY (P0AB74); Euglena gracilis alp (Q42728), alc (Q42729); Galdieria sulphuraria; Giardia lamblia fba (O97447); Halothece sp. PCC 7418 K9YER0; Helix pomatia; Homo sapiens ALDOA (P04075), ALDOB (P05062), ALDOC (P09972); Lactococcus lactis subsp. cremoris fbaA (A2RN46); Lactococcus lactis subsp. lactis; Lampetra japonica P53445, P53446; Leishmania mexicana ald (Q9U5N6); Magnaporthe grisea 70-15 MGG_00223 (G4NDL4); Methanocaldococcus jannaschii aroA' (Q57843); Micrococcus aerogenes; Mus musculus Aldoc (P05063), Aldoa (P05064); Mycobacterium tuberculosis fba (P9WQA3); Oryctolagus cuniculus ALDOA (P00883), ALDOB (P79226); Pagrus major; Pisum sativum P46256, P46257, Q01516, Q01517; Plasmodium falciparum FBPA (P14223); Pyrococcus furiosus fba (P58314); Rattus norvegicus Aldoa (P05065), Aldoc (P09117); Ricinus communis; Saccharomyces cerevisiae FBA1 (P14540); Scomber japonicus; Spermophilus lateralis; Spinacia oleracea P16096, P29356; Staphylococcus aureus; Sulfolobus solfataricus fbp (Q980K6); Sus scrofa; Synechocystis sp.; Thermococcus kodakaraensis fba (Q8J308); Thermoproteus tenax fba (P58315); Thermus aquaticus fba (Q9RHA2); Triticum aestivum ald (Q8VWM9); Trypanosoma brucei ALD (P07752), Tb10.70.1370 (Q38B42); Ustilago maydis; Vigna radiata; Zea mays P08440
   tagatose-bisphosphate aldolase (EC 4.1.2.40): Escherichia coli Q1R438; Lactococcus lactis subsp. cremoris Q02VC1
   activators (+): Citrate; Co2+; Mg2+
   inhibitors (-): 1-Hydroxy-2-naphthaldehyde 6-phosphate; 2,5-Anhydro-D-glucitol 1,6-bisphosphate; ADP; AMP; ATP; Ca2+; D-Fructose 2,6-bisphosphate; D-Tagatose 1,6-bisphosphate; Diphosphate; Erythrose-4-phosphate; Ethylenediaminetetraacetic acid; Magnesium chloride; Naphthyl 2,6-bisphosphate; Oxidized glutathione; Phosphate; Phosphoglycoloamidoxime; Phosphoglycolohydrazide; Phosphoglycolohydroxamate; Phosphoglycolosulfamate
   cofactors: Co2+; Zn2+
22. NADP+ + D-Galactose <-> H+ + NADPH + D-Galactono-1,5-lactone
   D-xylose 1-dehydrogenase (NADP+) (EC 1.1.1.179): Sus scrofa DHDH (Q9TV69)
   trans-1,2-dihydrobenzene-1,2-diol dehydrogenase (EC 1.3.1.20): Canis familiaris DHDH (Q9TV68); Macaca fuscata DHDH (Q7JK39); Oryctolagus cuniculus DHDH (Q9TV70); Sus scrofa DHDH (Q9TV69)
   glucose 1-dehydrogenase (EC 1.1.1.47): Oncorhynchus mykiss; Sulfolobus solfataricus gdh (O93715)
23. NAD+ + beta-D-Glucose <-> NADH + H+ + D-Glucono-1,5-lactone
   glucose 1-dehydrogenase (EC 1.1.1.47): Anas platyrhynchos; Bacillus subtilis gdh (P12310); Bos taurus; Cavia porcellus; Columba sp.; Gallus gallus; Homo sapiens H6PD (O95479); Lagothrix lagotricha; Mus musculus H6pd (Q8CFX1); Paralabrax clathratus; Pituophis catenifer; Rattus norvegicus; Scomber scombrus; Sulfolobus solfataricus gdh (O93715); Sus scrofa
   inhibitors (-): Glucose 6-phosphate; NADPH
24. NADP+ + beta-D-Glucose <-> H+ + NADPH + D-Glucono-1,5-lactone
   glucose 1-dehydrogenase (EC 1.1.1.47): Bacillus subtilis gdh (P12310); Bos taurus; Sulfolobus solfataricus gdh (O93715); Sus scrofa
   inhibitors (-): Glucose 6-phosphate
25. O2 + beta-D-Glucose <-> H2O2 + D-Glucono-1,5-lactone
   glucose oxidase (EC 1.1.3.4): Aspergillus niger gox (P13006); Penicillium amagasakiense P81156; Phanerochaete chrysosporium
26. alpha-D-Ribose 1-phosphate <-> alpha-D-Ribose 5-phosphate
   phosphopentomutase (EC 5.4.2.7): Homo sapiens PGM1 (P36871), PGM2 (Q96G03); Saccharomyces cerevisiae PRM15 (Q03262)
   phosphoglucomutase (EC 5.4.2.2): Homo sapiens PGM1 (P36871)
   inhibitors (-): alpha-D-Glucose 1-phosphate
   cofactors: Mg2+; alpha-D-Glucose 1,6-bisphosphate
27. NADP+ + Glucose 6-phosphate <-> H+ + NADPH + 6-Phospho-D-glucono-1,5-lactone
   glucose 1-dehydrogenase (EC 1.1.1.47): Bos taurus; Rattus norvegicus H6pd (D4A7D7)
   glucose-6-phosphate dehydrogenase (EC 1.1.1.49): Chlorella vulgaris Cvchg6pdh (D2KTU8), g6pdh (Q8LNZ7); Corynebacterium glutamicum Cgl1577 (Q8NQ62), zwf (Q8NQ63); Homo sapiens; Hordeum vulgare; Leuconostoc mesenteroides zwf (P11411); Nostoc sp.; Otala lactea; Pisum sativum G6PDH1 (Q2VEW3); Solanum tuberosum; Thermotoga maritima; Ustilago maydis; Zea mays
   glucose-6-phosphate dehydrogenase [NAD(P)+] (EC 1.1.1.363): Pseudomonas aeruginosa zwf (O68282)
   activators (+): Citrate; Mg2+; Sodium tetrathionate
   inhibitors (-): ADP; AMP; ATP; Reduced dithiothreitol
28. Glucose 6-phosphate + Nicotinamide hypoxanthine dinucleotide phosphate <-> H+ + 6-Phospho-D-glucono-1,5-lactone + deamino-NADPH
   glucose-6-phosphate dehydrogenase (EC 1.1.1.49): Homo sapiens
29. NADP+ + D-Galactose 6-phosphate <-> H+ + NADPH + 6-Phospho-D-galactono-1,5-lactone
   galactose 1-dehydrogenase (EC 1.1.1.48): Mus musculus H6pd (Q8CFX1)
   glucose 1-dehydrogenase (EC 1.1.1.47): Rattus norvegicus H6pd (D4A7D7)
   glucose-6-phosphate dehydrogenase (EC 1.1.1.49): Homo sapiens; Oncorhynchus mykiss G6PD (A5JNM0)
30. NADP+ + 2-Deoxy-D-glucose 6-phosphate <-> H+ + NADPH + 2-Deoxy-6-phospho-D-glucono-1,5-lactone
   glucose-6-phosphate dehydrogenase (EC 1.1.1.49): Homo sapiens; Mus musculus H6pd (Q8CFX1); Oncorhynchus mykiss G6PD (A5JNM0); Thermotoga maritima
   glucose 1-dehydrogenase (EC 1.1.1.47): Rattus norvegicus
31. D-Glyceraldehyde 3-phosphate + Sedoheptulose 7-phosphate <-> D-Ribose 5-phosphate + D-Xylulose 5-phosphate
   transketolase (EC 2.2.1.1): Homo sapiens TKT (P29401); Rhodobacter sphaeroides; Saccharomyces cerevisiae TKL1 (P23254), TKL2 (P33315)
   (EC -): Zea mays
   cofactors: Thiamine diphosphate
32. H2O + 6-Phospho-D-glucono-1,5-lactone <-> 6-Phospho-D-gluconate
   6-phosphogluconolactonase (EC 3.1.1.31): Bos taurus PGLS (Q2TBQ8)
33. ATP + 2-Dehydro-3-deoxy-D-gluconate <-> ADP + 6-Phospho-2-dehydro-3-deoxy-D-gluconate
   dehydrogluconokinase (EC 2.7.1.13): Cupriavidus necator kguK (Q0K080)
   cofactors: Mg2+
34. 2-Dehydro-3-deoxy-D-gluconate <-> Pyruvate + D-Glyceraldehyde
   2-Keto-3-deoxygluconate aldolase (EC 4.1.2.55): Sulfolobus solfataricus O54288
35. beta-D-Fructose 6-phosphate + ATP <-> beta-D-Fructose 1,6-bisphosphate + ADP
   6-phosphofructokinase (EC 2.7.1.11): Rattus norvegicus Pfkm (P47858); Saccharomyces cerevisiae; Trypanosoma cruzi pfk (Q4E657)
   activators (+): AMP; beta-D-Fructose 2,6-bisphosphate
   cofactors: Mg2+
36. beta-D-Fructose 6-phosphate + D-Glyceraldehyde 3-phosphate <-> D-Xylulose 5-phosphate + D-Erythrose 4-phosphate
37. beta-D-Fructose 6-phosphate + Diphosphate <-> beta-D-Fructose 1,6-bisphosphate + Phosphate
   diphosphate---fructose-6-phosphate 1-phosphotransferase (EC 2.7.1.90): Thermoproteus tenax pfp (G4RK16)
   cofactors: Mg2+
38. NADP+ + beta-D-Glucose 6-phosphate <-> H+ + NADPH + 6-Phospho-D-glucono-1,5-lactone
   glucose-6-phosphate dehydrogenase (EC 1.1.1.49): Saccharomyces cerevisiae ZWF1 (P11412)
39. Phosphate + D-Fructose 6-phosphate <-> H2O + Acetyl phosphate + D-Erythrose 4-phosphate
   fructose-6-phosphate phosphoketolase (EC 4.1.2.22): Lactobacillus plantarum lp_3551 (Q88S87)
   activators (+): Calcium thiamin pyrophosphate; Magnesium thiamin pyrophosphate; Manganese thiamin pyrophosphate
40. D-Ribose 5-phosphate <-> D-Ribulose 5-phosphate
   glucose-6-phosphate isomerase (EC 5.3.1.9): Lactobacillus casei
   ribose-5-phosphate isomerase (EC 5.3.1.6): Escherichia coli rpiA (P0A7Z0), rpiB (P37351); Mycobacterium tuberculosis rpiB (P9WKD7); Saccharomyces cerevisiae RKI1 (Q12189); Spinacia oleracea Q8RU73
   activators (+): Ethylamine
   inhibitors (-): 3-Phospho-D-glycerate; 4-Phospho-D-erythronate; Arabinose 5-phosphate; D-5-Phosphoribonic acid; D-Allose 6-phosphate; D-Arabinose 5-phosphate; D-Erythronic acid; D-Erythrose 4-phosphate; D-Psicose 6-phosphate; D-Xylulose 5-phosphate; Erythrose-4-phosphate; Fructose 6-phosphate; Malonate; Phosphate
41. ATP + D-Ribose 5-phosphate <-> AMP + 5-Phospho-alpha-D-ribose 1-diphosphate
   ribose-phosphate diphosphokinase (EC 2.7.6.1): Bacillus subtilis prs (P14193); Escherichia coli prs (P0A717); Homo sapiens PRPS1 (P60891); Methanocaldococcus jannaschii prs (Q58761); Mycobacterium tuberculosis prs (P9WKE3); Rattus norvegicus Prpsap2 (O08618), Prps2 (P09330), Prps1 (P60892), Prpsap1 (Q63468); Salmonella typhimurium prs (P0A1V6); Spinacia oleracea PRS4 (Q9XGA1)
   activators (+): Mg2+; Phosphate
   inhibitors (-): ADP; Ca2+; GDP; alpha,beta-Methylene ATP
   cofactors: Mg2+; Mn2+; Phosphate
42. Phosphate + D-Xylulose 5-phosphate <-> D-Glyceraldehyde 3-phosphate + H2O + Acetyl phosphate
   fructose-6-phosphate phosphoketolase (EC 4.1.2.22): Lactobacillus plantarum lp_3551 (Q88S87)
43. 2-Deoxy-D-ribose 5-phosphate <-> D-Glyceraldehyde 3-phosphate + Acetaldehyde
   deoxyribose-phosphate aldolase (EC 4.1.2.4): Escherichia coli deoC (P0A6L0); Homo sapiens DERA (Q9Y315); Lactobacillus plantarum deoC (Q88Z64)
   activators (+): Citrate
44. ADP + 2-Deoxy-D-ribose 5-phosphate <-> ATP + 2-Deoxy-D-ribose
   ribokinase (EC 2.7.1.15): Bos taurus
   cofactors: Mg2+
45. ATP + D-Ribose 1,5-bisphosphate <-> ADP + 5-Phospho-alpha-D-ribose 1-diphosphate
46. O2 + 2-Dehydro-D-glucose <-> H2O2 + 2-Dehydro-D-glucono-1,5-lactone
   glucose oxidase (EC 1.1.3.4): Aspergillus niger
47. H2O + D-Glucono-1,5-lactone <-> D-Gluconate
48. D-Glyceraldehyde 3-phosphate + H2O + NADP+ <-> Glycerate 3-phosphate + H+ + NADPH
   glyceraldehyde-3-phosphate dehydrogenase (NADP+) (EC 1.2.1.9): Spinacia oleracea; Streptococcus pyogenes gapN (Q99Z67); Triticum aestivum GAPN (Q8LK61)
   activators (+): Ca2+; K+; Mg2+
   cofactors: Mg2+
49. D-Glyceraldehyde 3-phosphate + H2O + NADP+ <-> H+ + NADPH + 3-Phospho-D-glycerate
   glyceraldehyde-3-phosphate dehydrogenase (NADP+) (EC 1.2.1.9): Apium graveolens Q9SNX8; Arachis hypogaea F8UX79; Clostridium acetobutylicum; Pisum sativum GAPN (P81406); Spinacia oleracea; Streptococcus mutans gapN (Q59931); Thermoproteus tenax gapN (O57693); Triticum aestivum GAPN (Q8LK61); Zea mays GPN1 (Q43272)
   enzyme (EC ): Chlamydomonas reinhardtii
   activators (+): ADP; AMP; Fructose 6-phosphate; Glucose 1-phosphate
   inhibitors (-): 2-Phosphoglycolate; 3-Aminopyridine adenine dinucleotide phosphate; 3-Phosphohydroxypyruvate; D-Erythrose 4-phosphate; Glyceraldehyde; Glycerol 2-phosphate; Hydrazine; L-Glyceraldehyde 3-phosphate; L-alpha-Glycerophosphate; Thionicotinamide adenine dinucleotide phosphate; alpha-Glycerophosphate
50. D-Glyceraldehyde 3-phosphate + NAD+ + H2O <-> Glycerate 3-phosphate + NADH + H+
   glyceraldehyde-3-phosphate dehydrogenase (NADP+) (EC 1.2.1.9): Thermoproteus tenax gapN (O57693)
   activators (+): AMP; Glucose 1-phosphate
   inhibitors (-): NADPH
51. NADP+ + 6-Phospho-D-gluconate <-> H+ + NADPH + CO2 + D-Ribulose 5-phosphate
   phosphogluconate dehydrogenase (decarboxylating) (EC 1.1.1.44): Arthrospira platensis; Corynebacterium glutamicum A4QE39, Cgl1452 (Q8NQI2); Dicentrarchus labrax; Enterococcus faecalis gnd (Q836Q9); Escherichia coli; Geobacillus stearothermophilus; Gryllus firmus; Haemophilus influenzae gnd (P43774); Homo sapiens PGD (P52209); Klebsiella pneumoniae; Lactococcus lactis subsp. cremoris gnd (P96789); Moorella thermoacetica; Ovis aries PGD (P00349); Petroselinum crispum; Rattus norvegicus Q7TP11; Saccharomyces cerevisiae GND1 (P38720); Spinacia oleracea pgdP (Q94KU2); Synechocystis sp.; Thermotoga maritima; Trypanosoma brucei
   activators (+): Fructose 1,6-bisphosphate
   inhibitors (-): 3-Keto-2-deoxy-6-phospho-D-gluconate; ADP; AMP; ATP; Adenosine 2'-phosphate; Amikacin sulfate; Ampicillin; Cefepime; Cefotaxime; Ceftazidime; Chloramphenicol; Ciprofloxacin; D-Fructose 1,6-bisphosphate; D-Glyceraldehyde 3-phosphate; Fructose 1,6-bisphosphate; Gentamicin sulfate; Isepamicin sulfate; Levofloxacin; Netilmicin sulfate; Ofloxacin; Penicillin G; Teicoplanin
52. NADP+ + 6-Phospho-D-gluconate <-> H+ + NADPH + 6-Phospho-2-dehydro-D-gluconate
   phosphogluconate 2-dehydrogenase (EC 1.1.1.43): Burkholderia multivorans
   inhibitors (-): ATP
53. 6-Phospho-D-gluconate <-> H2O + 6-Phospho-2-dehydro-3-deoxy-D-gluconate
54. NAD+ + 6-Phospho-D-gluconate <-> NADH + H+ + 6-Phospho-2-dehydro-D-gluconate
   phosphogluconate 2-dehydrogenase (EC 1.1.1.43): Burkholderia multivorans
   inhibitors (-): ATP
55. NAD+ + 6-Phospho-D-gluconate <-> NADH + H+ + CO2 + D-Ribulose 5-phosphate
   phosphogluconate dehydrogenase (decarboxylating) (EC 1.1.1.44): Geobacillus stearothermophilus; Lactococcus lactis subsp. cremoris gnd (P96789); Moorella thermoacetica; Synechocystis sp.; Thermotoga maritima
56. 6-Phospho-2-dehydro-3-deoxy-D-gluconate <-> D-Glyceraldehyde 3-phosphate + Pyruvate
57. NAD+ + H2O + D-Glyceraldehyde <-> NADH + H+ + D-Glycerate
   aldehyde dehydrogenase (NAD+) (EC 1.2.1.3): Bos taurus ALDH2 (P20000)
58. beta-D-Fructose 1,6-bisphosphate <-> D-Glyceraldehyde 3-phosphate + Glycerone phosphate
   fructose-bisphosphate aldolase (EC 4.1.2.13): Oryctolagus cuniculus ALDOA (P00883); Rattus norvegicus; Saccharomyces cerevisiae
59. beta-D-Fructose 1,6-bisphosphate + H2O <-> beta-D-Fructose 6-phosphate + Phosphate
   fructose-bisphosphatase (EC 3.1.3.11): Spinacia oleracea P14766, P22418; Synechococcus elongatus Synpcc7942_0505 (Q31QY2), fbp (Q59943)
   inhibitors (-): AMP; Fructose 2,6-bisphosphate
   cofactors: Mg2+
60. D-Ribulose 5-phosphate <-> D-Xylulose 5-phosphate
   ribulose-phosphate 3-epimerase (EC 5.1.3.1): Escherichia coli alsE (P32719); Oryza sativa Os09g0505700 (Q9SE42); Solanum tuberosum Q43843; Spinacia oleracea RPE (Q43157); Streptococcus pyogenes rpe (Q9A1H8)
   cofactors: Co2+; Mn2+; Zn2+
61. FAD + D-Gluconate <-> 2-Dehydro-D-gluconate + FADH2
62. D-Gluconate <-> H2O + 2-Dehydro-3-deoxy-D-gluconate
   gluconate dehydratase (EC 4.2.1.39): Sulfolobus solfataricus
   xylonate dehydratase (EC 4.2.1.82): Halobacterium volcanii
63. ATP + D-Gluconate <-> ADP + 6-Phospho-D-gluconate
   gluconokinase (EC 2.7.1.12): Sus scrofa
   activators (+): Mg2+
   inhibitors (-): Cu2+
64. NADP+ + D-Gluconate <-> H+ + NADPH + 2-Dehydro-D-gluconate
   gluconate 2-dehydrogenase (EC 1.1.1.215): Escherichia coli
65. ATP + D-Glycerate <-> ADP + 3-Phospho-D-glycerate
   glycerate kinase (EC 2.7.1.31): Homo sapiens; Pisum sativum; Rattus norvegicus Glyctk (Q0VGK3); Secale cereale; Spinacia oleracea
   inhibitors (-): 2-Phospho-D-glycerate; Glycolate
   cofactors: Mg2+
66. ATP + D-Glycerate <-> 2-Phospho-D-glycerate + ADP
   glycerate 2-kinase (EC 2.7.1.165): Escherichia coli garK (P23524); Picrophilus torridus gck (Q6KZ25)
   Phosphotransferases with an alcohol group as acceptor (EC 2.7.1): Thermotoga maritima
   cofactors: Mg2+
67. ATP + 2-Dehydro-D-gluconate <-> ADP + 6-Phospho-2-dehydro-D-gluconate
   dehydrogluconokinase (EC 2.7.1.13): Cupriavidus necator kguK (Q0K080)
   cofactors: Mg2+
68. 2-Dehydro-D-gluconate <-> H2O + 2-Dehydro-D-glucono-1,5-lactone

Pathway: Pentose phosphate pathway (SABIO-RK).
Class: Carbohydrate Metabolism